One of the networks of genes commonly induced in both dendritic cells and macrophages when infected by bacteria, in both human and mouse
Cross Species Expression Analysis of Innate Immune Response. Yong Lu, et al. J Comput Biol. 2010 Mar;17(3):253-268. PMC3198893, F4

One of the networks of genes commonly induced in both dendritic cells and macrophages when infected by bacteria, in both human and mouse. The network was constructed using Ingenuity Pathway Analysis (www.ingenuity.com). The gray-colored nodes are genes identified by our method. White-colored nodes are genes interacting with commonly induced genes. Note the large fraction of the pathway recovered by our method. Many known immune response genes are present in this network. IL1 is an important mediator of inflammatory response and involved in cell proliferation, differentiation, and apoptosis (Mizutani et al., ; Bratt and Palmblad, ). ETS2 is an important transcription factor for inflammation. CCL3, CCL4, and CCL5 are chemokines that recruite and activate leucocytes (Wolpe et al., ). The profiles for one of these genes, CCL5, are shown in .

Candidate Homo sapiens genes, from OCR of the figure and alias matching: PTPN12, MARCKS, ABCC3, PLSCR1, KLF6
Candidate Mus musculus genes, from OCR of the figure and alias matching: Ptpn12, Marcks, Abcc3, Plscr1, Klf6, Ets2
